# UCKL1
Organism: Homo sapiens
Identifier: Q9NWZ5
Protein name: Uridine-cytidine kinase-like 1

Regulation collected from pathway and interaction resources:
RNF19B (E3 ubiquitin-protein ligase RNF19B) inhibits UCKL1 [IntAct, Lit-BM-17, SIGNOR, SPIKE; PMID 16709802]
E2F4 (Transcription factor E2F4) regulates transcription of UCKL1 [HTRIdb; PMID 17531812]

Intercellular roles and location: intracellular